Fatty acid beta-oxidation in Acinetobacter baylyi (strain ATCC 33305 / BD413 / ADP1)

Class: Lipid metabolism

Member: 3-ketoacyl-CoA thiolase, gene fadA (ACIAD0334), UniProt Q6FF69, EC 2.3.1.16
  an acyl-CoA + acetyl-CoA = a 3-oxoacyl-CoA + CoA [RHEA:21564]
  Location: Cytoplasm
  Function: Catalyzes the final step of fatty acid oxidation in which acetyl-CoA is released and the CoA ester of a fatty acid two carbons shorter is formed.
  Evidence for the pathway: by sequence model
Member: Fatty acid oxidation complex subunit alpha, gene fadB (ACIAD0335), UniProt Q6FF68, EC 4.2.1.17, 5.1.2.3, 5.3.3.8, 1.1.1.35
  a (3S)-3-hydroxyacyl-CoA + NAD(+) = a 3-oxoacyl-CoA + NADH + H(+) [RHEA:22432]
  a (3S)-3-hydroxyacyl-CoA = a (2E)-enoyl-CoA + H2O [RHEA:16105]
  a 4-saturated-(3S)-3-hydroxyacyl-CoA = a (3E)-enoyl-CoA + H2O [RHEA:20724]
  (3S)-3-hydroxybutanoyl-CoA = (3R)-3-hydroxybutanoyl-CoA [RHEA:21760]
  a (3Z)-enoyl-CoA = a 4-saturated (2E)-enoyl-CoA [RHEA:45900]
  a (3E)-enoyl-CoA = a 4-saturated (2E)-enoyl-CoA [RHEA:45228]
  Evidence for the pathway: by sequence model
